LldR regulon
Rhodospirillum rubrum ATCC 11170, RegPrecise 3

Biological process: Lactate utilization
Effector: L-lactate
Regulator family: GntR/Others
Regulator locus tag: Rru_A1414
Regulog: LldR - Rhodospirillales
Regulator type: Transcription factor
Regulation mode: repressor
Size: 6 genes in 2 operons
Method: comparative genomics reconstruction; positions are relative to the first gene's start codon

Regulated operons:
Operon lldR
  Site: TTGGTCAAGAAGTATGACCAC at -164 (score 5.9)
  lldR (Rru_A1414): Lactate-responsive regulator LldR, GntR family
Operon lldE-lldF-lldG-dld-lldP
  Site: GTGGTCATACTTCTTGACCAA at -241 (score 6)
  lldE (Rru_A1413): L-lactate dehydrogenase, Fe-S oxidoreductase subunit LldE
  lldF (Rru_A1412): L-lactate dehydrogenase, Iron-sulfur cluster-binding subunit LldF
  lldG (Rru_A1411): L-lactate dehydrogenase, subunit LldG
  dld (Rru_A1410): D-lactate dehydrogenase
  lldP (Rru_A1409): L-lactate permease
